EC 1.3.7.11: 2,3-bis-O-geranylgeranyl-sn-glycero-phospholipid reductase (BRENDA)
Reaction: a 2,3-bis-(O-phytanyl)-sn-glycero-phospholipid + 16 oxidized ferredoxin [iron-sulfur] cluster = a 2,3-bis-(O-geranylgeranyl)-sn-glycero-phospholipid + 16 reduced ferredoxin [iron-sulfur] cluster + 16 H+
Class: Oxidoreductases > Acting on the CH-CH group of donors > With an iron-sulfur protein as acceptor
Synonyms: AF0464, CrtI homologue, digeranylgeranylglycerophospholipid reductase, EC 1.3.99.34, geranylgeranyl reductase, GGR, MA1484, MA1492, MA_1484, MA_1492, phytoene dehydrogenase family protein, Sa-GGR, SaGGR, Ta0516
BRENDA pathways: lipid metabolism
MetaCyc pathways: C20,20 CDP-archaeol biosynthesis

Xu, Q.; Eguchi, T.; Mathews, I.I.; Rife, C.L.; Chiu, H.J.; Farr, C.L.; Feuerhelm, J.; Jaroszewski, L.; Klock, H.E.; Knuth, M.W.; Miller, M.D.; Weekes, D.; Elsliger, M.A.; Deacon, A.M.; Godzik, A.; Lesley, S.A.; Wilson, I.A. Insights into substrate specificity of geranylgeranyl reductases revealed by the structure of digeranylgeranylglycerophospholipid reductase, an essential enzyme in the biosynthesis of archaeal membrane lipids (2010), J. Mol. Biol., 404, 403-417.
Organisms: Thermoplasma acidophilum
Protein: Ta0516 (Q9HKS9)
Substrates and products: 2,3-di-O-geranylgeranylglyceryl phosphate + 16 reduced ferredoxin [iron-sulfur] cluster + 16 H+ -> 2,3-di-O-phytanylglyceryl phosphate + 16 oxidized ferredoxin [iron-sulfur] cluster
Cofactors: FAD
Subunits: x * 43400, calculated
Molecular weight: 43400 Da (x * 43400, calculated)
pI: 7 (calculated)
Crystal structure: in complex with flavin adenine dinucleotide, to 1.6 A resolution. Substrate binding likely involves conformational changes, which are coupled to the two conformational states of the FAD cofactor
Names used: Ta0516

Murakami, M.; Shibuya, K.; Nakayama, T.; Nishino, T.; Yoshimura, T.; Hemmi, H. Geranylgeranyl reductase involved in the biosynthesis of archaeal membrane lipids in the hyperthermophilic archaeon Archaeoglobus fulgidus (2007), FEBS J., 274, 805-814.
Organisms: Archaeoglobus fulgidus
Protein: AF_0464 (O29786)
Natural substrates and products: 2,3-bis-O-geranylgeranyl-sn-glycerol 1-phosphate + reduced acceptor -> 2,3-bis-O-phytanyl-sn-glycerol 1-phosphate + acceptor (the enzyme is involved in the biosynthesis of archaeal membrane lipids)
Substrates and products: 2,3-bis-O-geranylgeranyl-sn-glycerol 1-phosphate + reduced acceptor -> 2,3-bis-O-phytanyl-sn-glycerol 1-phosphate + acceptor (the enzyme shows a preference for 2,3-di-O-geranylgeranylglyceryl phosphate over 3-O-geranylgeranylglyceryl phosphate and geranylgeranyl diphosphate in vitro); 3-O-geranylgeranyl-sn-glycerol 1-phosphate + reduced acceptor -> ? (the enzyme shows a preference for 2,3-di-O-geranylgeranylglyceryl phosphate over 3-O-geranylgeranylglyceryl phosphate and geranylgeranyl diphosphate in vitro); geranylgeranyl diphosphate + reduced acceptor -> ? (the enzyme shows a preference for 2,3-di-O-geranylgeranylglyceryl phosphate over 3-O-geranylgeranylglyceryl phosphate and geranylgeranyl diphosphate in vitro)
Cofactors: FAD (flavoenzyme, contains noncovalently bound FAD); the enzyme requires sodium dithionite as the electron donor for activity in vitro. In the presence of NADPH (the preferred electron donor for plant homologues), the enzyme reaction does not proceed
Subunits: x * 46000, SDS-PAGE; x * 46978, calculated from sequence
Molecular weight: 46000 Da (x * 46000, SDS-PAGE); 46978 Da (x * 46978, calculated from sequence)
pH optimum: 7.5 (assay at)
Temperature optimum: 55 °C (assay at)
Cloning: expression in Escherichia coli with a polyhistidine-tag at its N-terminus
Names used: AF0464

Sato, S.; Murakami, M.; Yoshimura, T.; Hemmi, H. Specific partial reduction of geranylgeranyl diphosphate by an enzyme from the thermoacidophilic archaeon Sulfolobus acidocaldarius yields a reactive prenyl donor, not a dead-end product (2008), J. Bacteriol., 190, 3923-3929.
Organisms: Sulfolobus acidocaldarius
Protein: Saci_0986 (Q4JA33)
Natural substrates and products: 2,3-bis-O-geranylgeranyl-sn-glycerol 1-phosphate + reduced acceptor -> 2,3-bis-O-phytanyl-sn-glycerol 1-phosphate + acceptor (the enzyme is involved in the biosynthesis of archaeal membrane lipids)
Substrates and products: 2,3-bis-O-geranylgeranyl-sn-glycerol 1-phosphate + reduced acceptor -> 2,3-bis-O-phytanyl-sn-glycerol 1-phosphate + acceptor (most preferred substrate. Since the physiological reducing agents for the enzyme remains unknown, sodium dithionite is used as acceptor); 3-O-geranylgeranyl-sn-glycerol 1-phosphate + reduced acceptor -> 3-O-phytyl-sn-glycerol 1-phosphate + acceptor (activity is comparable to the activity with 2,3-di-O-geranylgeranyl-sn-glycerol 1-phosphate as substrate); geranylgeranyl diphosphate + reduced acceptor -> phytyl diphosphate + acceptor (the enzyme does not accept NADPH. Since the physiological reducing agents for the enzyme remains unknown, sodium dithionite is used as acceptor. Geranylgeranyl diphosphate is partially reduced to phytyl diphosphate with 10% of the activity compared to the complete reduction of 2,3-di-O-phytanyl-sn-glycerol 1-phosphate)
Cofactors: flavin (the enzyme contains a flavin coenzyme)
Function: physiological function (the enzyme is involved in the biosynthesis of archaeal membrane lipids)
Cloning: expression in Escherichia coli
Names used: geranylgeranyl reductase

Sasaki, D.; Fujihashi, M.; Iwata, Y.; Murakami, M.; Yoshimura, T.; Hemmi, H.; Miki, K. Structure and mutation analysis of archaeal geranylgeranyl reductase (2011), J. Mol. Biol., 409, 543-557.
Organisms: Sulfolobus acidocaldarius
Protein: Saci_0986 (Q4JA33)
Cofactors: FAD (flavoprotein, the catalytic domain has a large cavity surrounded by a characteristic YxWxFPx7-8GxG motif and by the isoalloxazine ring of an FAD molecule)
Subunits: monomer (divided into the FADbinding, catalytic and C-terminal domains)
Crystal structure: crystals are obtained using 3.5-4.5 M sodium formate with 0.1 M sodium acetate buffer, pH 4.6, as the precipitant solution and 1.0 mM geranylgeranyl diphosphate is added for co-crystallization, 1.8 A resolution
Cloning: expression in Escherichia coli
Names used: geranylgeranyl reductase; Sa-GGR

Ogawa, T.; Isobe, K.; Mori, T.; Asakawa, S.; Yoshimura, T.; Hemmi, H. A novel geranylgeranyl reductase from the methanogenic archaeon Methanosarcinaacetivorans displays unique regiospecificity (2014), FEBS J., 281, 3165-3176 .
Organisms: Methanosarcina acetivorans, Methanosarcina acetivorans DSM 2834
Protein: MA_1492 (Q8TQP8) [Methanosarcina acetivorans, Methanosarcina acetivorans DSM 2834]
Natural substrates and products: a 2,3-bis-(O-phytanyl)-sn-glycero-phospholipid + 16 oxidized ferredoxin [iron-sulfur] cluster -> a 2,3-bis-(O-geranylgeranyl)-sn-glycero-phospholipid + 16 reduced ferredoxin [iron-sulfur] cluster + 16 H+ [Methanosarcina acetivorans, Methanosarcina acetivorans DSM 2834]; enzyme MA1492 reacts with membrane lipid biosynthetic intermediates, i.e. geranylgeranyl diphosphate (GGPP) and geranylgeranylglyceryl phosphate (GGGP), suggesting that the enzyme also reduces the intermediates [Methanosarcina acetivorans, Methanosarcina acetivorans DSM 2834]
Substrates and products: a 2,3-bis-(O-geranylgeranyl)-sn-glycero-phospholipid + 16 dithionite + 16 H+ -> a 2,3-bis-(O-phytanyl)-sn-glycero-phospholipid + 16 oxidized dithionite (i.e. DGGGP-glycerol) [Methanosarcina acetivorans, Methanosarcina acetivorans DSM 2834]; a 2,3-bis-(O-geranylgeranyl)-sn-glycero-phospholipid + 16 reduced ferredoxin [iron-sulfur] cluster + 16 H+ -> a 2,3-bis-(O-phytanyl)-sn-glycero-phospholipid + 16 oxidized ferredoxin [iron-sulfur] cluster (i.e. DGGGP-glycerol) [Methanosarcina acetivorans, Methanosarcina acetivorans DSM 2834]; geranylgeraniol + reduced ferredoxin -> 14,15-dihydrogeranylgeraniol + oxidized ferredoxin (MA1492 selectively reduces the x-double bond of a geranylgeranyl group) [Methanosarcina acetivorans]; substrate specificity and regiospecificity of recombinant MA1492, overview. The enzyme is definitely specific to compounds containing C20 geranylgeranyl groups and reduces only one of four double bonds in a geranylgeranyl chain. GC-MS analysis of the product from geranylgeraniol confirms that the reduction selectively occurs on the omega-terminal double bond [Methanosarcina acetivorans, Methanosarcina acetivorans DSM 2834]
Cofactors: FAD (a short motif is assigned as an FAD binding site) [Methanosarcina acetivorans]; Ferredoxin [Methanosarcina acetivorans]; no activity with NAD(P)H, the bound flavin is reduced with dithionite but not with NAD(P)H [Methanosarcina acetivorans]
Function: evolution (MA1492 is a distinct type of archaeal geranylgeranyl reductase that is not homologous to known geranylgeranyl reductases, but is homologous to phytoene desaturase CrtI, which is the carotenogenic enzyme that catalyzes oxidation/isomerization of phytoene to lycopene, CrtI, EC 1.3.5.6) [Methanosarcina acetivorans]; physiological function (MA1492 might play a physiological role in the membrane lipid biosynthesis) [Methanosarcina acetivorans]
Subunits: x * 48300, about, sequence calculation [Methanosarcina acetivorans]
pH optimum: 7 (assay at) [Methanosarcina acetivorans]
Temperature optimum: 40 °C (assay at) [Methanosarcina acetivorans]
Cloning: gene MA_1492, sequence comparisons, recombinant expression of N-terminally poly-His-tagged enzyme MA1492 in Escherichia coli KRX cells, which are genetically modified to produce unsaturated archaeal-type lipids, leads to production of partially saturated lipid derivatives [Methanosarcina acetivorans]
Purification: recombinant N-terminally poly-His-tagged enzyme MA1492 from Escherichia coli strain KRX by cobalt affinity chromatography [Methanosarcina acetivorans]
Names used: CrtI homologue [Methanosarcina acetivorans]; MA1492 [Methanosarcina acetivorans]; MA_1492 [Methanosarcina acetivorans]; phytoene dehydrogenase family protein (UniProt) [Methanosarcina acetivorans]

Isobe, K.; Ogawa, T.; Hirose, K.; Yokoi, T.; Yoshimura, T.; Hemmi, H. Geranylgeranyl reductase and ferredoxin from Methanosarcina acetivorans are required for the synthesis of fully reduced archaeal membrane lipid in Escherichia coli cells (2014), J. Bacteriol., 196, 417-423 .
Organisms: Methanosarcina acetivorans, Methanosarcina acetivorans DSM 2834
Protein: MA_1484 (Q8TQQ6) [Methanosarcina acetivorans, Methanosarcina acetivorans DSM 2834]
Natural substrates and products: a 2,3-bis-(O-phytanyl)-sn-glycero-phospholipid + 16 oxidized ferredoxin [iron-sulfur] cluster -> a 2,3-bis-(O-geranylgeranyl)-sn-glycero-phospholipid + 16 reduced ferredoxin [iron-sulfur] cluster + 16 H+ [Methanosarcina acetivorans, Methanosarcina acetivorans DSM 2834]
Cofactors: Ferredoxin (dependent on, encoded by gene MA_1485, role of ferredoxin as a specific electron donor for the reductase) [Methanosarcina acetivorans]
Function: physiological function (the enzyme is essential in phospholipid biosynthesis. Reduction of the isoprenoid chains occurs only when archaeal ferredoxin is expressed with geranylgeranyl reductase, suggesting the role of ferredoxin as a specific electron donor for the reductase) [Methanosarcina acetivorans]
Variants: successful production of an intact archaeal membrane lipid, which has fully saturated isoprenoid chains, in bacterial cells, by heterologous expression of the enzyme from Methanosarcina acetivorans, overview. Introduction of six phospholipid biosynthetic genes from a methanogenic archaeon, Methanosarcina acetivorans, in Escherichia coli enables the host bacterium to synthesize the archaeal lipid, i.e. diphytanylglyceryl phosphoglycerol, while a glycerol modification of the phosphate group that is probably catalyzed by endogenous Escherichia coli enzymes. Reduction of the isoprenoid chains occurs only when archaeal ferredoxin is expressed with geranylgeranyl reductase, suggesting the role of ferredoxin as a specific electron donor for the reductase. Geranylgeranyl reductase from the thermoacidophilic archaeon Sulfolobus acidocaldarius can, by itself, replace both its orthologue and ferredoxin from Methanosarcina acetivorans, which indicates that an endogenous redox system of Escherichia coli reduces the enzyme [Methanosarcina acetivorans]
Cloning: gene MA_1484, cloned as MA1485-MA1484 tandem genes encoding a ferredoxin-like protein and a GGR homologue, respectively, MA1485 just upstream from MA1484. Recombinant expression in Escherichia coli strain TOP10 in inclusion bodies, co-expression with ferredoin is required for activity, or coexpression with geranylgeranyl reductase from the thermoacidophilic archaeon Sulfolobus acidocaldarius, which can, by itself, replace both its orthologue and ferredoxin from Methanosarcina acetivorans for phospholipid biosynthetic activity in Escherichia coli. Phentyype of transgenic Escherichia coli cells [Methanosarcina acetivorans]
Names used: digeranylgeranylglycerophospholipid reductase (UniProt) [Methanosarcina acetivorans]; geranylgeranyl reductase [Methanosarcina acetivorans]; GGR [Methanosarcina acetivorans]; MA1484 [Methanosarcina acetivorans]; MA_1484 [Methanosarcina acetivorans]

Kung, Y.; McAndrew, R.P.; Xie, X.; Liu, C.C.; Pereira, J.H.; Adams, P.D.; Keasling, J.D. Constructing tailored isoprenoid products by structure-guided modification of geranylgeranyl reductase (2014), Structure, 22, 1028-1036 .
Organisms: Sulfolobus acidocaldarius, Sulfolobus acidocaldarius DSM 639
Protein: Saci_0986 (Q4JA33) [Sulfolobus acidocaldarius, Sulfolobus acidocaldarius DSM 639]
Substrates and products: geranylgeranyl diphosphate + reduced dithionite -> hexahydro-geranylgeranyl diphoshate + oxidized dithionite (non-native substrate) [Sulfolobus acidocaldarius, Sulfolobus acidocaldarius DSM 639]; the wild-type enzyme reduces the non-native substrate geranylgeranyl diphoshate with reductant sodium dithionite and produces H6GGPP. Geranylgeranyl diphosphate is bound by three binding sites for GGPP, mechansim of the enzyme orientating double bonds to be reduced by the bound FAD cofactor, overview. Catalytic reaction mechansim and substrate binding structure, overview [Sulfolobus acidocaldarius, Sulfolobus acidocaldarius DSM 639]
Cofactors: FAD (the GGPP DELTA14 double bond is directly adjacent to the N5 position of the FAD cofactor, binding structure, overview) [Sulfolobus acidocaldarius]; no activity with NAD(P)H [Sulfolobus acidocaldarius]
kcat: 0.0067 s-1 for geranylgeranyl diphosphate (wild-type enzyme, pH 5.5, 50°C) [Sulfolobus acidocaldarius]; 0.0088 s-1 for geranylgeranyl diphosphate (mutant I206F, pH 5.5, 50°C) [Sulfolobus acidocaldarius]; 0.013 s-1 for geranylgeranyl diphosphate (mutant F219L, pH 5.5, 50°C) [Sulfolobus acidocaldarius]; 0.0138 s-1 for geranylgeranyl diphosphate (mutant G91H, pH 5.5, 50°C) [Sulfolobus acidocaldarius]; 0.0156 s-1 for geranylgeranyl diphosphate (mutant L377H, pH 5.5, 50°C) [Sulfolobus acidocaldarius]; 0.0158 s-1 for geranylgeranyl diphosphate (mutant I206F/L377H, pH 5.5, 50°C) [Sulfolobus acidocaldarius]
Variants: F219L (site-directed mutagenesis, the mutant enzymes ceases GGPP reduction at H4GGPP without significant conversion to H6GGPP) [Sulfolobus acidocaldarius]; G91H (site-directed mutagenesis, the mutant stops the reduction of GGPP at H2GGPP, only a very small quantity of H2GGPP is reduced further to H4GGPP or to H6GGPP) [Sulfolobus acidocaldarius]; I206F (site-directed mutagenesis, the mutant does not accumulate appreciable levels of H2GGPP at any point during the reaction, the mutant enzyme shows increased H6GGPP production compared to the wild-type enzyme) [Sulfolobus acidocaldarius]; I206F/L377H (site-directed mutagenesis, the mutant does not accumulate appreciable levels of H2GGPP at any point during the reaction, the mutant enzyme shows increased H6GGPP production compared to the wild-type enzyme) [Sulfolobus acidocaldarius]; L377H (site-directed mutagenesis, the mutant does not accumulate appreciable levels of H2GGPP at any point during the reaction, the mutant enzyme shows increased H6GGPP production compared to the wild-type enzyme) [Sulfolobus acidocaldarius]; structure-guided design of the enzyme yields SaGGR variants that enhance the rate of H6GGPP product formation. Additional mutants are observed to arrest the degree of GGPP reduction at H2GGPP and H4GGPP. Crystal structures of these variants reveal the structural bases for their altered activities, in addition to providing insight into the SaGGR mechanism. Three mutants (I206F, L377H, and I206F/L377H) exhibit faster production of H6GGPP than the wild-type, increasing the overall rate of product formation by up to 2.4fold [Sulfolobus acidocaldarius]
pH optimum: 5.5 (assay at) [Sulfolobus acidocaldarius]
Temperature optimum: 50 °C (assay at) [Sulfolobus acidocaldarius]
Crystal structure: wild-type and mutant enzymes, in apoform or complexed with geranygeranyl diphosphate, sitting drop vapor diffusion, mixing of 10 mg/ml protein in 25 mM HEPES, pH 7.4, with well solution containing 0.1M Tris, pH 7.5, 10% PEG 3350, and 0.2 M L-proline, in a 1:1 ratio, sparse matrix-screening crystallization method for method screening, addition of 5 mM GGPP for ligand-bound crystals, 2 days, X-ray diffractin structure determination and analysis, modeling [Sulfolobus acidocaldarius]
Cloning: recombinant expression of His-tagged wild-type and mutant enzymes in Escherichia coli strains BLR(DE3) or Rosetta2(DE3) [Sulfolobus acidocaldarius]
Purification: recombinant His-tagged wild-type and mutant enzymes from Escherichia coli strains BLR(DE3) or Rosetta2(DE3) by nickel affinity chromatography, cleavage of the His-tag by TEV protease, followed by another step of nickel affinity chromatography to remove the tag, followed by desalting gel filtration [Sulfolobus acidocaldarius]
Names used: geranylgeranyl reductase [Sulfolobus acidocaldarius]; GGR [Sulfolobus acidocaldarius]; SaGGR [Sulfolobus acidocaldarius]

Meadows, C.; Mingardon, F.; Garabedian, B.; Baidoo, E.; Benites, V.; Rodrigues, A.; Abourjeily, R.; Chanal, A.; Lee, T. Discovery of novel geranylgeranyl reductases and characterization of their substrate promiscuity (2018), Biotechnol. Biofuels, 11, 340 .
Organisms: Methanobrevibacter ruminantium, Methanobrevibacter ruminantium DSM 1039, Methanocaldococcus infernus, Methanocaldococcus infernus DSM 11812, Methanococcoides burtonii, Methanococcoides burtonii DSM 6242, Methanosarcina acetivorans, Methanosarcina acetivorans DSM 2834, Thermococcus nautili, Thermoplasma acidophilum
Protein: mru_1341 (D3E3T0) [Methanobrevibacter ruminantium, Methanobrevibacter ruminantium DSM 1039]; Metin_0313 (D5VQY0) (cf. EC 1.3.1.101) [Methanocaldococcus infernus, Methanocaldococcus infernus DSM 11812]; Mbur_1308 (Q12WF0) [Methanococcoides burtonii, Methanococcoides burtonii DSM 6242]; MA_1484 (Q8TQQ6) [Methanosarcina acetivorans, Methanosarcina acetivorans DSM 2834]; BD01_0182 (W8NRH6) [Thermococcus nautili]; Ta0516 (Q9HKS9) (cf. EC 1.3.1.101) [Thermoplasma acidophilum]
Natural substrates and products: a 2,3-bis-(O-geranylgeranyl)-sn-glycero-phospholipid + 16 reduced ferredoxin [iron-sulfur] cluster + 16 H+ -> a 2,3-bis-(O-phytanyl)-sn-glycero-phospholipid + 16 oxidized ferredoxin [iron-sulfur] cluster [Thermoplasma acidophilum, Methanosarcina acetivorans, Thermococcus nautili, Methanococcoides burtonii, Methanocaldococcus infernus, Methanobrevibacter ruminantium, Methanobrevibacter ruminantium DSM 1039, Methanosarcina acetivorans DSM 2834, Methanocaldococcus infernus DSM 11812, Methanococcoides burtonii DSM 6242]
Subunits: x * 45000, calculated from amino acid sequence [Thermoplasma acidophilum, Methanocaldococcus infernus, Methanobrevibacter ruminantium]; x * 46000, calculated from amino acid sequence [Methanosarcina acetivorans, Thermococcus nautili, Methanococcoides burtonii]
Names used: GGR [Thermoplasma acidophilum, Methanosarcina acetivorans, Thermococcus nautili, Methanococcoides burtonii, Methanocaldococcus infernus, Methanobrevibacter ruminantium]